Ortholog: sulfotransferase 6B1
KEGG ortholog K22523
Symbol: SULT6B1
EC: 2.8.2.-

Functional classification
KEGG Orthology (KO) > Not Included in Pathway or Brite > Unclassified: metabolism > Enzymes with EC numbers

Genes in model organisms
Homo sapiens (human): SULT6B1
Mus musculus (house mouse): Sult6b1
Rattus norvegicus (rat): Sult6b1
Danio rerio (zebrafish): sult6b1

References
Takahashi S et al. Molecular cloning, expression and characterization of a novel mouse SULT6 cytosolic sulfotransferase. J Biochem 146:399-405 (2009) doi:10.1093/jb/mvp087
